# DctR regulon

Organism: Geobacillus kaustophilus HTA426
Source: RegPrecise 3
Regulator type: Transcription factor
Regulation mode: repressor
Size: 1 genes in 1 operons
Method: comparative genomics reconstruction; positions are relative to the first gene's start codon

Regulated operons:
- dctA. Site: AGACCAAAAAGACCAAAACGACCATTATCACCATAA at 71 (score 4.3). Genes: dctA (GK0561): C4-dicarboxylate transporter for succinate, fumurate, malate and oxaloacetate.

Biological process: C4-dicarboxylate transport
Regulator family: OmpR
Regulator locus tag: GK0558
Regulog: DctR - Bacillales
